Ortholog: alpha-humulene 10-hydroxylase
KEGG ortholog K21717
Symbol: CYP71BA1
EC: 1.14.14.113

Functional classification
  KEGG Orthology (KO) > Brite Hierarchies > Protein families: metabolism > Cytochrome P450
  Enzymes > 1. Oxidoreductases > 1.14  Acting on paired donors, with incorporation or reduction of molecular oxygen > 1.14.14  With reduced flavin or flavoprotein as one donor, and incorporation of one atom of oxygen into the other donor > 1.14.14.113  alpha-humulene 10-hydroxylase
  Cytochrome P450 > Cytochrome P450, plant type > CYP71 family

Cross-references
  GO: 0102068

References
  Yu F et al. Zingiber zerumbet CYP71BA1 catalyzes the conversion of alpha-humulene to 8-hydroxy-alpha-humulene in zerumbone biosynthesis. Cell Mol Life Sci 68:1033-40 (2011) doi:10.1007/s00018-010-0506-4
